Organism: Escherichia coli K-12 MG1655
EC: 7.2.2.16
Location: Cell inner membrane; Peripheral membrane protein
General function: Involved in nucleotide binding
Specific function: Part of the ABC transporter complex fhuCDB involved in iron(3+)-hydroxamate import. Responsible for energy coupling to the transport system

Reactions
ADP + Phosphate + 4 Hydrogen ion + Heme + Nickel(2+) + Iron chelate + Taurine + Molybdate + Magnesium + Fe3+ + Potassium + Polyamine + vitamin B12 + Sulfate + glycerol-3-phosphate + Phosphonate + D-Maltose <=> Adenosine triphosphate + 3 Hydrogen ion + Water (R00086; PMID 21988831)
Adenosine triphosphate + Water + iron chelate(Out) => ADP + Inorganic phosphate + iron chelate(In)

Metabolites
Adenosine triphosphate; ADP; Aerobactin; Ferric coprogen; Ferrichrome; Ferrichrome minus Fe(III); Ferroxamine; Hydrogen ion; Inorganic phosphate; Phosphate; Water

Gene Ontology
Function: adenyl nucleotide binding; adenyl ribonucleotide binding; ATP binding; ATPase activity; binding; catalytic activity; hydrolase activity; hydrolase activity, acting on acid anhydrides; hydrolase activity, acting on acid anhydrides, in phosphorus-containing anhydrides; nucleoside binding; nucleoside-triphosphatase activity; nucleotide binding; purine nucleoside binding; pyrophosphatase activity

References
PMID 9278503, PMID 2823072, PMID 3301821, PMID 8202364, PMID 16738553, PMID 1551849

Protein: Iron(3+)-hydroxamate import ATP-binding protein fhuC (fhuC, b0151, UniProt P07821); also called Ferric hydroxamate uptake protein C, Ferrichrome transport ATP-binding protein fhuC, Iron(III)-hydroxamate import ATP-binding protein fhuC